Organism: Homo sapiens

Regulation collected from pathway and interaction resources:
- Binding partners, no direction known: IKBKG [InnateDB, Lit-BM-17; PMID 20098747]

Intercellular roles and location: ecm, intracellular, secreted

Target: ODAM
Identifier: A1E959
Protein name: Odontogenic ameloblast-associated protein